iCstrKCNa01FB23 (BioModels MODEL2304270005): Phenylalanine, tyrosine and tryptophan biosynthesis
Organism: Corynebacterium striatum
17 reactions and 18 genes.

1. 3-deoxy-D-arabino-heptulosonate 7-phosphate synthetase (DDPA), EC 2.5.1.54
   D-Erythrose 4-phosphate + H2O + Phosphoenolpyruvate → 2-Dehydro-3-deoxy-D-arabino-heptonate 7-phosphate + Phosphate  (cytosol)
   Genes: WP_086891047

2. 3-dehydroquinate synthase (DHQS), EC 4.2.3.4
   2-Dehydro-3-deoxy-D-arabino-heptonate 7-phosphate → 3-Dehydroquinate + Phosphate  (cytosol)
   Genes: WP_086891312

3. 3-dehydroquinate dehydratase, irreversible (DHQTi), EC 4.2.1.10
   3-Dehydroquinate → 3-Dehydroshikimate + H2O  (cytosol)
   Genes: WP_086891313

4. Shikimate dehydrogenase (SHK3Dr), EC 1.1.1.282
   3-Dehydroshikimate + H+ + NADPH ⇌ NADP+ + Shikimate  (cytosol)
   Genes: WP_086891308

5. Shikimate kinase (SHKK), EC 2.7.1.71
   ATP + Shikimate → ADP + H+ + Shikimate 5-phosphate  (cytosol)
   Genes: WP_086891311

6. 3-phosphoshikimate 1-carboxyvinyltransferase (PSCVT), EC 2.5.1.19
   Phosphoenolpyruvate + Shikimate 5-phosphate ⇌ 5-O-(1-Carboxyvinyl)-3-phosphoshikimate + Phosphate  (cytosol)
   Genes: WP_086891841

7. Chorismate synthase (CHORS), EC 4.2.3.5
   5-O-(1-Carboxyvinyl)-3-phosphoshikimate → Chorismate + Phosphate  (cytosol)
   Genes: WP_086891310

8. Anthranilate synthase (ANS), EC 4.1.3.27
   Chorismate + L-Glutamine → Anthranilate + L-Glutamate + H+ + Pyruvate  (cytosol)
   Genes: WP_086890493 or WP_086890494 or (WP_086890493 and WP_086890495) or (WP_086890494 and WP_086890495)

9. Anthranilate phosphoribosyltransferase (ANPRT), EC 2.4.2.18
   Anthranilate + 5-Phospho-alpha-D-ribose 1-diphosphate → Diphosphate + N-(5-Phospho-D-ribosyl)anthranilate  (cytosol)
   Genes: WP_086890493 or WP_086890494

10. Phosphoribosylanthranilate isomerase (irreversible) (PRAIi), EC 5.3.1.24
   N-(5-Phospho-D-ribosyl)anthranilate → 1-(2-Carboxyphenylamino)-1-deoxy-D-ribulose 5-phosphate  (cytosol)
   Genes: WP_086890492 or WP_086891103 or WP_086892519

11. Indole-3-glycerol-phosphate synthase (IGPS), EC 4.1.1.48
   1-(2-Carboxyphenylamino)-1-deoxy-D-ribulose 5-phosphate + H+ → C'-(3-Indolyl)-glycerol 3-phosphate + CO2 + H2O  (cytosol)
   Genes: WP_086890492 or WP_086890494 or WP_086891108

12. Tryptophan synthase (indoleglycerol phosphate) (TRPS1), EC 4.2.1.20
   C'-(3-Indolyl)-glycerol 3-phosphate + L-Serine → Glyceraldehyde 3-phosphate + H2O + L-Tryptophan  (cytosol)
   Genes: WP_086890491 or (WP_086890490 and WP_086890491)

13. Tryptophan synthase (indoleglycerol phosphate) (TRPS3), EC 4.2.1.20
   C'-(3-Indolyl)-glycerol 3-phosphate → Glyceraldehyde 3-phosphate + Indole  (cytosol)
   Genes: WP_086890491 or (WP_086890490 and WP_086890491)

14. Tryptophan synthase (indole) (TRPS2), EC 4.2.1.20
   Indole + L-Serine → H2O + L-Tryptophan  (cytosol)
   Genes: WP_086890491 or (WP_086890490 and WP_086890491)

15. Phenylalanine transaminase (PHETA1), EC 2.6.1.9
   2-Oxoglutarate + L-Phenylalanine ⇌ L-Glutamate + Phenylpyruvate  (cytosol)
   Genes: WP_086891642

16. Chorismate mutase (CHORM), EC 5.4.99.5
   Chorismate → Prephenate  (cytosol)

17. Prephenate dehydratase (PPNDH), EC 4.2.1.91
   H+ + Prephenate → CO2 + H2O + Phenylpyruvate  (cytosol)
   Genes: WP_086890582